Organism: Desulforudis audaxviator (strain MP104C)

Sub-pathway: L-histidine from 5-phospho-alpha-D-ribose 1-diphosphate
Step 1 of 9: ATP phosphoribosyltransferase, gene hisG (Daud_0083), UniProt B1I190, EC 2.4.2.17
  1-(5-phospho-beta-D-ribosyl)-ATP + diphosphate = 5-phospho-alpha-D-ribose 1-diphosphate + ATP [RHEA:18473]
  Cofactors: Mg(2+)
  Regulation: Feedback inhibited by histidine.
  Location: Cytoplasm
  Evidence for the pathway: by sequence model
Step 4 of 9: 1-(5-phosphoribosyl)-5-[(5-phosphoribosylamino)methylideneamino] imidazole-4-carboxamide isomerase, gene hisA (Daud_1623), UniProt B1I557, EC 5.3.1.16
  1-(5-phospho-beta-D-ribosyl)-5-[(5-phospho-beta-D-ribosylamino)methylideneamino]imidazole-4-carboxamide = 5-[(5-phospho-1-deoxy-D-ribulos-1-ylimino)methylamino]-1-(5-phospho-beta-D-ribosyl)imidazole-4-carboxamide [RHEA:15469]
  Location: Cytoplasm
  Evidence for the pathway: by sequence model
Step 5 of 9: Imidazole glycerol phosphate synthase subunit HisF, gene hisF (Daud_1622), UniProt B1I556, EC 4.3.2.10
  5-[(5-phospho-1-deoxy-D-ribulos-1-ylimino)methylamino]-1-(5-phospho-beta-D-ribosyl)imidazole-4-carboxamide + L-glutamine = D-erythro-1-(imidazol-4-yl)glycerol 3-phosphate + 5-amino-1-(5-phospho-beta-D-ribosyl)imidazole-4-carboxamide + L-glutamate + H(+) [RHEA:24793]
  Location: Cytoplasm
  Function: IGPS catalyzes the conversion of PRFAR and glutamine to IGP, AICAR and glutamate. The HisF subunit catalyzes the cyclization activity that produces IGP and AICAR from PRFAR using the ammonia provided by the HisH subunit.
  Evidence for the pathway: by sequence model
Step 6 of 9: Imidazoleglycerol-phosphate dehydratase, gene hisB (Daud_1625), UniProt B1I559, EC 4.2.1.19
  D-erythro-1-(imidazol-4-yl)glycerol 3-phosphate = 3-(imidazol-4-yl)-2-oxopropyl phosphate + H2O [RHEA:11040]
  Location: Cytoplasm
  Evidence for the pathway: by sequence model

Pathway: L-histidine biosynthesis (amino-acid biosynthesis) in Desulforudis audaxviator (strain MP104C).
